Drug: Temavirsen (USAN/INN)
KEGG drug D11166

Properties
  Formula: C295H429N78O146P19S17
  Exact mass: 8531.8809
  Mol weight: 8537.64
  Type: Antisense oligonucleotide

Efficacy
  Antiviral

Comment
  Treatment of chronic Hepatitis C infection

Cross-references
  CAS: 1637599-57-5
  PubChem: 376219090
